Disruption, action potential generation leads to Altered neurotransmission in development
Key event relationship 3242, AOP-Wiki
Upstream event: Disruption, action potential generation
Downstream event: Altered neurotransmission in development

Taxa (evidence): Vertebrates (high), Invertebrates (high)
Life stages: During brain development (high)
Sex: Male (high), Female (high)

Part of:
- Binding to voltage gate sodium channels during development leads to cognitive impairment (AOP 442)

Description:
Stimulation of neurons by neurotransmitters or sensory input activates the opening of different ion channels and permits current flow across the membrane. As ion currents move across the membrane, the membrane potential is changed. Depending on the ion channel, this change in membrane potential can be either excitatory to depolarize, or inhibitory to hyperpolarize the cell. Neurons integrate the barrage of both excitatory and inhibitory signals they receive. When this integration leads to a net sum depolarization, voltage gated sodium channels open and an action potential is triggered. The action potential through a series of successive openings of additional VGSCs, allows the transmission of the electrical impulses to move along the length of the axon to the nerve terminal. The synapse describes the location where the presynaptic nerve terminal meets the postsynaptic cell. The postsynaptic cell can be another neuron, muscle or gland. At the synapse the electrical signal at the presynaptic terminal is transduced to a chemical signal to span the spatial gap and communicate information from one cell to the next. On arrival of the depolarizing action potential (AP) at the presynaptic terminal, voltage gated calcium channels are activated and vesicles containing chemical neurotransmitters are released into the synaptic cleft – the space between the neurons. The frequency and duration of the action potentials determine how many neurotransmitter vesicles are released. The neurotransmitters act on the postsynaptic cell by interaction with neurotransmitter-specific receptors that depolarize or hyperpolarize the membrane of the receiving cell. This transduction of electrical to chemical and back again to electrical signaling across neurons is the basis of neurotransmission. This sequence of events is portrayed in Figure 4.
Figure 4. Sequence of Events from action potential generation to synaptic transmission. Self produced by EFSA WG.
It is well established that neurotransmission can be disrupted through several different mechanisms, including disruptions of ion channels, release machinery, post-synaptic response and disruption of neurotransmitter re-uptake or degradation (Atchison, 1988; Vester and Caudle, 2016). It is also well accepted that neurotransmission occurs in the mature and developing brain and can be similarly disrupted by the same mechanisms.

Evidence collection:
This KER was originally created as part of an evidence-based AOP informed IATA for deltamethrin for developmental neurotoxicity hazard characterization. The IATA case study was developed to support human health risk assessment of deltamethrin pesticide active substance and as a proof-of-concept on the applicability of the data provided in the Developmental Neurotoxicity In vitro Battery to apply mechanistic understanding of toxicity pathways for regulatory decision making (DNT IVB OECD., 2023). Using systematic searches and expert knowledge the initial KER was updated by an EFSA Working Group.

Weight of evidence:
The evidence supporting this KER a well-established tenant of neurobiology (Foundations of Neuroscience by Casey Henley; https://openbooks.lib.msu.edu/neuroscience/chapter/drug-and-toxin-effects/ ; more detailed in Cellular and Molecular Neurophysiology There is abundant evidence that disruption of action potentials leads to altered neurotransmission by drugs and environmental agents, including VGSC blockers (Meng et al., 2016; Shafer et al., 2008; Hossain et al., 2008; for review, see Soderlund et al., 2002). There are also numerous examples of peer-reviewed studies demonstrating alterations in action potential activity leading to altered neurotransmission during development (Čechová and Šlamberová, 2021; Latchney et al., 2021).

Biological plausibility:
The process of disruption of action potentials leading to changes in neurotransmission represents a very well-established principle of neurobiology that is widely described in the published literature and basic neuroscience textbooks. This process is the basis of routine neurophysiological studies investigating the development, function and disturbance of neuronal networks. It is not only biologically plausible that alterations in action potential shape, duration and patterns could lead to altered neurotransmission, but also that this occurs in adult and developing nervous systems.

Empirical evidence:
The empirical evidence of KER3 is strong. There is abundant empirical evidence in the published literature supporting the basic biology underlying this KER. A variety of insults can alter action potential generation and impair synaptic transmission (e.g. Seabrook et al., 1989; Joy et al., 1990; Hong et al., 1986; Gilbert et al., 1989. Eells and Dubocovich, 1988; Hossain et al., 2008; Shafer et al., 2008). These data have been generated in a wide variety of different models from insects to mammalian models, including embryonic neurons and adult neuronal preparations. For a more detailed explanation, and examples of chemicals and mechanisms leading to altered neurotransmission, the readers are referred to https://openbooks.lib.msu.edu/neuroscience/chapter/drug-and-toxin-effects/
Dose and temporal concordance
Because of the challenges of measuring this KER, dose concordance is not well established. However, there is no indication of discontinuity between dose levels that alter action potential activity and synaptic transmission. In addition, dose-concordance is observed at both earlier and later KERs, indicating that it likely is maintained for this KER.
Action potential stimulation of neurotransmission occurs in a very rapid millisecond time scale. There is strong evidence for temporal concordance between alterations in action potential activity and changes in neurotransmission. The sequence of events from presynaptic action potential generation and postsynaptic response as depicted above in Figure 4, clearly demonstrates the time concordance between these two KEs.

Uncertainties and inconsistencies:
The biological processes that regulate the generation and propagation of action potential and neuronal transmission are very well known and changes in this KER are well documented for chemical insults. This KER is supported by both in vitro and in vivo data.
The literature directly demonstrating the relationship between action potential generation and neurotransmission during development is less robust. However, given the fundamental properties of neurotransmission that exist in both mature and developing nervous system and the extensive literature of chemical stressors derived from a wide variety of preparations of varying ages, this uncertainty is small.

Known modulating factors:
The description of the KER provided here is a generic description, but the basic biology described is maintained across species, developmental stage, brain regions and sex. There are a number of factors that can modulate this relationship, including, but not limited to, temperature; region/pathway/neuronal subtype, type of synaptic structure, age of the animal and preceding activity at that synapse.

Quantitative understanding:
Currently, quantitative models for this KER were not found in the peer-reviewed literature.

Response-response relationship:
The overall relationship between action potential firing leading to release of neurotransmitter release and a response in the post-synaptic cell is well established in neurobiology. One simple example is the firing of a motor neuron, leading to release of acetylcholine, followed by muscle contraction. The sequence of events from presynaptic action potential generation and postsynaptic response as depicted above in Figure 1, clearly demonstrates the response-response concordance between these two KEs. The precise form of the response-response relationships in terms of the either excitation or inhibition and strength of that effect is dependent on the neuron type and its location and function within the nervous system.

Time scale:
The KER is active within milli-seconds and the upstream event occurs before the downstream events (see Figure 4 above).

Feedback loops:
There are currently no known Feedforward/Feedback loops influencing this KER.

Taxonomic applicability:
Male, females, all life stages, starting from foetal stage (Smith and Walsh 2020).

References:
Atchison WD. Effects of neurotoxicants on synaptic transmission: lessons learned from electrophysiological studies. Neurotoxicol Teratol. 1988 Sep-Oct;10(5):393-416. doi: 10.1016/0892-0362(88)90001-3.PMID: 2854607
Čechová B, Šlamberová R. Methamphetamine, neurotransmitters and neurodevelopment. Physiol Res. 2021 Dec 31;70(S3):S301-S315. doi: 10.33549/physiolres.934821. PMID: 35099249; PMCID: PMC8884400.
Cellular and Molecular Neurophysiology book, 4th edition. 2015. Soderlund et al., 2002
Eells JT, Dubocovich ML. Pyrethroid insecticides evoke neurotransmitter release from rabbit striatal slices. J Pharmacol Exp Ther. 1988 Aug;246(2):514-21. PMID: 3404444.
Foundations of Neuroscience by Casey Henley; https://openbooks.lib.msu.edu/neuroscience/chapter/drug-and-toxin-effects/
Gilbert ME, Mack CM, Crofton KM. Pyrethroids and enhanced inhibition in the hippocampus of the rat. Brain Res. 1989 Jan 16;477(1-2):314-21. doi: 10.1016/0006-8993(89)91420-0. PMID: 2702491.
Hong JS, Herr DW, Hudson PM, Tilson HA. Neurochemical effects of DDT in rat brain in vivo. Arch Toxicol Suppl. 1986;9:14-26. doi: 10.1007/978-3-642-71248-7_2. PMID: 2434059.
Hossain MM, Suzuki T, Unno T, Komori S, Kobayashi H. Differential presynaptic actions of pyrethroid insecticides on glutamatergic and GABAergic neurons in the hippocampus. Toxicology. 2008 Jan 14;243(1-2):155-63. doi: 10.1016/j.tox.2007.10.003. Epub 2007 Oct 10. PMID: 18023957.
Hossain, M.M.; Suzuki, T.; Unno, T.; Komori, S.; Kobayashi, H. Differential presynaptic actions of pyrethroid insecticides on glutamatergic and gabaergic neurons in the hippocampus. Toxicology 2008, 243, 155–163.
Joy RM, Lister T, Ray DE, Seville MP. Characteristics of the prolonged inhibition produced by a range of pyrethroids in the rat hippocampus. Toxicol Appl Pharmacol. 1990 May;103(3):528-38. doi: 10.1016/0041-008x(90)90325-o. PMID: 2339424.
Latchney SE, Majewska AK. Persistent organic pollutants at the synapse: Shared phenotypes and converging mechanisms of developmental neurotoxicity. Dev Neurobiol. 2021 Jul;81(5):623-652. doi: 10.1002/dneu.22825. Epub 2021 May 2. PMID: 33851516; PMCID: PMC8364477.
Meng L, Meyer PF, Leary ML, Mohammed YF, Ferber SD, Lin JW. Neurosci Lett. 2016. Effects of Deltamethrin on crayfish motor axon activity and neuromuscular transmission. Mar 23;617:32-8. doi: 10.1016/j.neulet.2016.01.061. Epub 2016 Feb 6.PMID: 26861201
Seabrook GR, Duce IR, Irving SN. Spontaneous and evoked quantal neurotransmitter release at the neuromuscular junction of the larval housefly, Musca domestica. Pflugers Arch. 1989 May;414(1):44-51. doi: 10.1007/BF00585625. PMID: 2566966.
Shafer TJ, Rijal SO, Gross GW. Complete inhibition of spontaneous activity in neuronal networks in vitro by deltamethrin and permethrin. Neurotoxicology. 2008 Mar;29(2):203-12. doi: 10.1016/j.neuro.2008.01.002. Epub 2008 Jan 19. PMID: 18304643.
Shafer TJ, Rijal SO, Gross GW. Neurotoxicology. 2008. Complete inhibition of spontaneous activity in neuronal networks in vitro by deltamethrin and permethrin. Mar;29(2):203-12. doi: 10.1016/j.neuro.2008.01.002. Epub 2008 Jan 19.PMID: 18304643
Smith RS, Walsh CA. Ion Channel Functions in Early Brain Development. Trends Neurosci. 2020 Feb;43(2):103-114. doi: 10.1016/j.tins.2019.12.004. Epub 2020 Jan 17. PMID: 31959360; PMCID: PMC7092371.
Soderlund., 2002. Cellular and Molecular Neurophysiology book, 4th edition. 2015.
Vester A, Caudle MW. The Synapse as a Central Target for Neurodevelopmental Susceptibility to Pesticides Toxics. 2016 Aug 26;4(3):18.